Equilin
Oryzias latipes, Comparative Toxicogenomics Database, MeSH D004857

Equilin results in increased expression of mRNA:
- 1-SF, DAP, DGKB, EZH2, OL-VIT1 (PMID 25611945)
- ESR1, VIT-6 (PMID 26863931)

Equilin results in increased activity of protein:
- ESR1 (PMID 24689804)
